heme b biosynthesis V (aerobic) (MetaCyc pathway; reactions matched in BKMS-react)

1. uroporphyrinogen III = coproporphyrinogen III + 4 CO2
   enzyme: uroporphyrinogen decarboxylase (EC 4.1.1.37) [Homo sapiens UROD; Mus musculus Urod; Saccharomyces cerevisiae S288C HEM12; Escherichia coli K-12 hemE; Arabidopsis thaliana HEME1, HEME2; Bacillus subtilis subsp. subtilis str. 168 hemE]
   note: natural substrates
   ids: KEGG R03197; MetaCyc UROGENDECARBOX-RXN; BRENDA BR296
2. protoheme + 2 H+ = protoporphyrin + Fe2+
   enzyme: protoporphyrin ferrochelatase (EC 4.98.1.1) [Homo sapiens FECH; Mus musculus Fech; Saccharomyces cerevisiae S288C HEM15; Escherichia coli K-12 efeB, hemH; Arabidopsis thaliana FC1, FC2; Bacillus subtilis subsp. subtilis str. 168 efeB]; protoporphyrin ferrochelatase (EC 4.99.1.1); coproporphyrin ferrochelatase (EC 4.99.1.9) [Bacillus subtilis subsp. subtilis str. 168 cpfC]
   note: natural substrates
   ids: KEGG R00310; MetaCyc PROTOHEMEFERROCHELAT-RXN; SABIO-RK 802; BRENDA BR3454
3. protoporphyrinogen IX + 3 ubiquinone = protoporphyrin IX + 3 ubiquinol
   enzyme: protoporphyrinogen IX dehydrogenase (quinone) (EC 1.3.5.3) [Escherichia coli K-12 hemG]
   note: natural substrates
   ids: MetaCyc RXN-21483; BRENDA BS424979
4. coproporphyrinogen III + O2 + 2 H+ = protoporphyrinogen-IX + 2 CO2 + 2 H2O
   enzyme: coproporphyrinogen oxidase (EC 1.3.3.3) [Homo sapiens CPOX; Mus musculus Cpox; Saccharomyces cerevisiae S288C HEM13; Escherichia coli K-12 hemF; Arabidopsis thaliana CPX1, CPX2]
   note: multi-step reaction; natural substrates, multi-step reaction
   ids: KEGG R03220; MetaCyc RXN0-1461; BRENDA BR36839
Gene names in square brackets are Swiss-Prot proteins with that EC number.